Thiamiprine (USAN/INN)
KEGG drug D06105

[Properties]
Formula: C9H8N8O2S
Exact mass: 292.0491
Mol weight: 292.28

[Efficacy]
Antineoplastic, Antimetabolite

[Cross-references]
CAS: 5581-52-2
PubChem: 47207763
LigandBox: D06105
J-GLOBAL: J9.555I
